# CsoR regulon

Organism: Anoxybacillus flavithermus WK1
Source: RegPrecise 3
Regulator type: Transcription factor
Regulation mode: repressor
Size: 3 genes in 1 operons
Method: comparative genomics reconstruction; positions are relative to the first gene's start codon

Regulated operons:
Operon csoR-copA-copZ
  Site: ATACCCATTACCGGTAT at -42 (score 4.3)
  csoR (Aflv_1217): Transcriptional repressor of copper utilisation, RcnR family
  copA (Aflv_1218): Copper-translocating P-type ATPase (EC 3.6.3.4)
  copZ (Aflv_1219): Copper insertion chaperone and transporter component

Biological process: Copper resistance
Effector: Copper ion, (Cu+)
Regulator family: CsoR
Regulator locus tag: Aflv_1217
Regulog: CsoR - Bacillales
